MNXR173473: R06158

Reaction: alpha-D-glucose + Amylose = Dextrin + H2O
Not balanced or not checked.
Compounds:
- alpha-D-glucose (MNXM1105027; chebi:17925), C6H12O6, charge 0, SMILES OC[C@H]1O[C@H](O)[C@H](O)[C@@H](O)[C@@H]1O
- Amylose (MNXM727744; seedM:cpd11735), C6H10O5*2, charge 0, SMILES [*]O[C@H]1O[C@H](CO)[C@@H]([*])[C@H](O)[C@H]1O
- Dextrin (MNXM737240; seedM:cpd11594)
- H2O (WATER; mnx:WATER), H2O, charge 0, SMILES [H]O[H]
EC numbers: 3.2.1.33 (amylo-alpha-1,6-glucosidase)

The same reaction in each source database:
- ModelSEED rxn15590 (R06158): H2O + Dextrin = Amylose + alpha-D-Glucose
